NTG2 (SGD:S000005403)
GO-CAM causal activity model. Organism: Saccharomyces cerevisiae S288C.

Annotated activities:
- NTG2 has DNA-(apurinic or apyrimidinic site) endonuclease activity [direct assay: PMID 14500818]
- NTG2 acts in base-excision repair [direct assay: PMID 14500818]
- NTG2 acts in base-excision repair, AP site formation [direct assay: PMID 9826748]
- NTG2 has oxidized pyrimidine nucleobase lesion DNA N-glycosylase activity [direct assay: PMID 9020769]
Other statements:
- NTG2 (located in nucleus) [direct assay: PMID 10471279]